Pathway figure: Functional components of the GDR pathway
Paper: Endoplasmic Reticulum Stress, Genome Damage, and Cancer. Naomi Dicks, et al. Front Oncol. 2015;5:11. PMC4315039, F2
Possible Homo sapiens genes, matched automatically to the figure's text: ATR, ATM, E2F1

Caption: Functional components of the GDR pathway. Sensing of damaged DNA, histones, and other DNA-binding proteins results in activation of specific kinases [e.g., ataxia telangiectasia mutated (ATM) and ataxia telangiectasia and Rad3-related (ATR) proteins] (–). Access to damaged chromatin is facilitated by histone modification involving histone acetyltransferases/deacetylases and histone methyltransferase/demethylases as well as by DNA modification involving DNA methyltransferase (, , –). Certain transcription factors (e.g., E2F1, NR4A) stimulate genes involved in chromatin repair (). Translational arrest is facilitated by microRNAs (e.g., mIR-155, miR-18a) (, ). Cell cycle arrest (e.g., via p53, Chk1, Chk2) may be required in order to complete chromatin repair (–). Unsuccessful chromatin repair due to extensive damage commits the cell to die. Successful chromatin repair enables cells to survive and restore normal function. In certain cases, incorrect repair escapes quality control surveillance and leads to altered cell function, which may provide the cell with a survival advantage, but manifest as pathology at the organismal level.
